Gpc6 (MGI:MGI:1346322)
Organism: Mus musculus
Type: Gene Ontology causal activity model

Other statements:
- Gpc6 (located in plasma membrane) [sequence similarity: PMID 10480909]